Receptor: Psen1
Organism: Mus musculus
Protein name: Presenilin-1

Ligands in cell-cell communication lists:
Ctnnb1 (Catenin beta-1): listed by Ding 2016